TREM1
Organism: Homo sapiens
Protein name: Triggering receptor expressed on myeloid cells 1

Receptors in cell-cell communication lists:
- VSIG8 (V-set and immunoglobulin domain-containing protein 8): listed by Cellinker (via LIANA)
- VSTM2B (V-set and transmembrane domain-containing protein 2B): listed by Cellinker (via LIANA)